RHEA:38323: 2 1-(9Z-octadecenoyl)-glycerol = 1,2-di-(9Z-octadecenoyl)-glycerol + glycerol

Left side:
- 2 x 1-(9Z-octadecenoyl)-glycerol [1-oleoylglycerol]: CHEBI:75342; formula C21H40O4, charge 0; SMILES CCCCCCCC/C=C\CCCCCCCC(=O)OCC(O)CO
Right side:
- 1,2-di-(9Z-octadecenoyl)-glycerol [1,2-dioleoylglycerol]: CHEBI:52323; formula C39H72O5, charge 0; SMILES CCCCCCCC/C=C\CCCCCCCC(=O)OCC(CO)OC(=O)CCCCCCC/C=C\CCCCCCCC
- glycerol: CHEBI:17754; formula C3H8O3, charge 0; SMILES OCC(O)CO
Reaction SMILES (left to right): CCCCCCCC/C=C\CCCCCCCC(=O)OCC(O)CO.CCCCCCCC/C=C\CCCCCCCC(=O)OCC(O)CO>>CCCCCCCC/C=C\CCCCCCCC(=O)OCC(CO)OC(=O)CCCCCCC/C=C\CCCCCCCC.OCC(O)CO
Status: approved, chemically balanced.
Specific form of: 2 a 1-acylglycerol = a 1,2-diacylglycerol + glycerol (RHEA:44432)

Enzymes curated in Swiss-Prot (7 proteins, 4 organisms):
- Homo sapiens (Human): PNPLA4, Patatin-like phospholipase domain-containing protein 4 (P41247; physiological direction left-to-right; experimental; PMID:15364929); PNPLA2, Patatin-like phospholipase domain-containing protein 2 (Q96AD5; physiological direction left-to-right; experimental; PMID:15364929); PNPLA3, 1-acylglycerol-3-phosphate O-acyltransferase PNPLA3 (Q9NST1; physiological direction left-to-right; experimental; PMID:15364929)
- Bos taurus (Bovine): PNPLA2, Patatin-like phospholipase domain-containing protein 2 (Q2KI18; physiological direction left-to-right; by similarity)
- Mus musculus (Mouse): Pnpla2, Patatin-like phospholipase domain-containing protein 2 (Q8BJ56; physiological direction left-to-right; by similarity); Pnpla3, 1-acylglycerol-3-phosphate O-acyltransferase Pnpla3 (Q91WW7; physiological direction left-to-right; by similarity)
- Rattus norvegicus (Rat): Pnpla2, Patatin-like phospholipase domain-containing protein 2 (P0C548; physiological direction left-to-right; by similarity)

Literature: PMID:15364929
